Essential TLR-associated signaling pathways and cytokine production
Cytokine production and signaling pathways in respiratory virus infection. Hirokazu Kimura, et al. Front Microbiol. 2013;4:276. PMC3774987, F3

Essential TLR-associated signaling pathways and cytokine production. Upon ligand stimulation, all TLRs, except TLR3, recruit the adaptor MyD88. In turn, MyD88 binds to a protein complex composed of IRAK4, IRAK1, and TRAF6. TRAF6 undergoes self-polyubiquitination resulting in the phosphorylation of TAK1. In turn, TAK1 activates IKK complex that leads to the phosphorylation, ubiquitination, and degradation of IκBα. This allows NF-κB to translocate into the nucleus. Simultaneously, the TAK1-containing complex activates the p38 MAP kinase pathway triggering the activation of AP-1. Together, NF-κB and AP-1 induce the expression of pro-inflammatory cytokines. TLR4 and TLR2, in combination with TLR1 or TLR6, recruit TIRAP that serves as a link adaptor for the recruitment of MyD88. Moreover, TLR4 recruits a second link adaptor namedTRAM that allows interaction with the adaptor TRIF. Upon stimulation with an agonist, TLR3 recruits TRIF. TRIF-mediated activation of NF-κB and AP-1 also occurs through a TRAF6-dependent pathway. Upon stimulation, TRIF also binds TRAF3, which activates TBK. TBK phosphorylates IRF3 and permits its homodimerization and nuclear translocation. IRF-3, along with NF-κB and AP-1, cooperate to induce the expression of type I IFNs. AP-1, activator protein-1; CBP, cyclic AMP response element binding factor binding protein; IκB-α, inhibitor of NF-κB -α; IKK, IκB kinase complex; IRF, interferon regulatory factor; IRAK, IL-1 receptor-associated kinase; NF-κB, nuclear factor kappa light chain enhancer of activated B cells; p38MAPK, p38 mitogen activated protein kinase; TAB, TAK1 binding protein; TBK, TANK(TRAF family member NF-κB activator) -binding kinase; TAK1, TGF-1β activated kinase 1; TRAF, TNF receptor associated factor.

Candidate Homo sapiens genes, from OCR of the figure and alias matching: TLR5, TLR1, TLR2, TLR4, TLR10, TIRAP, TLR3, MYD88, IRAK4, TRAF3, TRAF6, IRF5, IRF3
